Protein pupylation in Frankia alni (strain DSM 45986 / CECT 9034 / ACN14a)

Class: Protein modification

Member: Pup--protein ligase, gene pafA (FRAAL2878), UniProt Q0RLT2, EC 6.3.1.19
  ATP + [prokaryotic ubiquitin-like protein]-L-glutamate + [protein]-L-lysine = ADP + phosphate + N(6)-([prokaryotic ubiquitin-like protein]-gamma-L-glutamyl)-[protein]-L-lysine.
  Evidence for the pathway: by sequence model
